Abrine (cpd01911) in ModelSEED biochemistry

formula C12H14N2O2, charge 0, mass 218.0; SMILES C[NH2+][C@@H](Cc1c[nH]c2ccccc12)C(=O)[O-]; InChIKey CZCIKBSVHDNIDH-NSHDSACASA-N

Synonyms: (2S)-3-(1H-indol-3-yl)-2-(methylazaniumyl)propanoate; N-methyl-L-tryptophan; L-Abrine; N(alpha)-methyl-L-tryptophan; N-Methyl-L-tryptophane; N-Methyltryptophan; N-methyltryptophan

KEGG C02983; MetaCyc N-METHYLTRYPTOPHAN; ChEBI 57283; BiGG Nmtrp

Formed in:
- S-Adenosyl-L-methionine + L-Tryptophan <=> S-Adenosyl-homocysteine + H+ + Abrine (rxn00482)
Consumed in:
- H2O + O2 + Abrine => H2O2 + Formaldehyde + L-Tryptophan (rxn43012, EC 1.5.3.2)